EC 3.4.11.2: membrane alanyl aminopeptidase (BRENDA) (part 20 of 21)
Reaction: Release of an N-terminal amino acid, Xaa-/-Yaa- from a peptide, amide or arylamide. Xaa is preferably Ala, but may be most amino acids including Pro (slow action). When a terminal hydrophobic residue is followed by a prolyl residue, the two may be released as an intact Xaa-Pro dipeptide

Application (continued):
- medicine (key role for galectin-3 in CD13-mediated homotypic aggregation of monocytic cells. Anti-CD13 monomclonal antibodies induce homotypic aggregation on monocytes. Lactose and anti-galectin-3 antibodies completely abrogate this aggregation. Galectin-3 co-immunoprecipitates with CD13 from resting U-937 cells, and this association decreases during the aggregation process); Homo sapiens [Mina-Osorio 2007]
- medicine (negative correlation between the expression of CD13 and chemosensitivity to paclitaxel in various ovarian carcinoma cells. Suppression of CD13 by inhibitor bestatin or by siRNA results in significant increase in paclitaxel-sensitivity); Homo sapiens [Yamashita 2007]
- medicine (no relationship between the expression of CD13 and clinical variables and pathologic variables of the patients with ovarian cancer. Expression of CD13 is significantly more pronounced in samples obtained in primary laparatomies as compared to samples from secondary cytoreductions); Homo sapiens [Surowiak 2006]
- medicine (noninvasive imaging and quantifying of tumor-associated CD13 expression by planar fluorescence refectance imaging and three-dimensional fluorescence mediated tomography using cyclo-[Cys-Asn-Gly-Arg-Cys]-Gly-Lys coupled to the near infrared fluorophore Cy5.5); Homo sapiens [von Wallbrunn 2008]
- medicine (overall survival rate of patients with gastric carcinoma with negative aminopeptidase N/CD13 expression is significantly lower than that of patients with positive aminopeptidase N/CD13 expression. Aminopeptidase N/CD13 expression is negatively associated with lymph node metastasis); Homo sapiens [Kawamura 2007]
- medicine (positive correlation between CD13 expression and migratory potential in various ovarian cancer cell lines, and significant decrease in the proliferative and migratory abilities of cell lines after the addition of enzyme inhibitor bestatin or its inhibiton by siRNA); Homo sapiens [Terauchi 2007]
- medicine (pre-treatment of CD24+Cd25+ T-cells with aminopeptidase N inhibitor phebestin substantially enhances the suppressive activity of these cells and increases expression levels of transforming growth factor TGF-beta1 and FoxP3 and ameliorates acute colitis); Mus musculus [Bank 2007]
- medicine (simultaneous application of inhibitors to dipeptidyl peptidase IV and aminopeptidase N leads to a more profound reduction of the clinical severity of the experimental autoimmune encephalomyelitis compared to the use of dipeptidyl peptidase IV or aminopeptidase N inhibitors alone); Mus musculus [Reinhold 2007]
- medicine (simultaneous application of inhibitors to dipeptidyl peptidase IV and aminopeptidase N significantly suppresses DNA synthesis and markedly increases TGF-beta1 production in mitogen- or anti-CD3-stimulated T cells); Homo sapiens [Reinhold 2007]
- medicine (study on expression of CD13 in patients with non-small cell lung cancer. The 5-year survival rate in patients with CD13+ tumors is significantly lower than those whose tumors are negative for CD13); Homo sapiens [Tokuhara 2006]
- medicine (the enzyme might be a therapeutic target in pathological processes, such as tumor proliferation and/or angiogenesis associated with cancer development); Rattus norvegicus [Jardinaud 2004]
- medicine (treatment of cell with aminopeptidase N siRNA increases total cellular Na+K+-ATPase activity and basolateral Na+K+-ATPase abundance about twofold. Overexpression of the enzyme reduces Na+K+-ATPase activity and basolateral abundance by 50%. The effect is mediated via angiotensin IV and angiotensin IV receptor signaling); Homo sapiens [Kotlo 2007]
- medicine (treatment of mice with a combination of radiation and ubenimex results in significant prolongation of the tumor-doubling time); Mus musculus [Tsukamoto 2008]
- nutrition (total degradation of the bitter peptide beta-CN f193-209 by aminopeptidase PepN does not occur without endopeptidases activities PepO and PepO3); Lactobacillus helveticus [Soeryapranata 2007]
- pharmacology (the enzyme is a target for design of inhibitors acting as anti-hypertensive drugs); Homo sapiens [Iturrioz 2004]

Names used:
- isozyme APN96 belongs to the APN3 family; Bombyx mori [Shitomi 2006]
- the enzyme belongs to peptidase family M1; Rattus norvegicus, Sus scrofa [Noble 2000]
- the enzyme belongs to the M1 peptidase family; Saccharomyces cerevisiae [Caprioglio 2004]
- the enzyme belongs to the peptidase family M1; Homo sapiens, Streptomyces lividans [Xu 2005, Butler 2004]
- the enzyme probably belongs to the M1 family of peptidases; Cucumis sativus [Yamauchi 2001]
- AAP; Homo sapiens, Sus scrofa [Taracha 2004, Zhao 2005, Holdt 2008, Bizon 2017]
- Aap 1' aminopeptidase; Saccharomyces cerevisiae [Caprioglio 2004]
- Aap1 aminopeptidase; Saccharomyces cerevisiae [Caprioglio 2004]
- Aap1'; Saccharomyces cerevisiae [Caprioglio 2004]
- AlaAP; Mus musculus, Rattus norvegicus [Witek 2004, Banegas 2006, Quesada 2017]
- alanine aminopeptidase; Homo sapiens, Caenorhabditis elegans, Heterodera glycines, Mus musculus [Taracha 2004, Masler 2004, Witek 2004, Morikawa 2008a, Holdt 2008, Zhang 2008b, Bizon 2017]
- alanine/arginine aminopeptidase; Saccharomyces cerevisiae [Caprioglio 2004]
- alanyl aminopeptidase; Homo sapiens, Sus scrofa, Trypanosoma congolense, Rattus norvegicus [Thielitz 2004, Zhao 2005, Pillay 2013, Shibata 2016, Quesada 2017]
- alanyl-aminopeptidase; Homo sapiens [Lendeckel 2004]
- amino-peptidase N; Sus scrofa [Wang 2008]
- aminopeptidase D; Bos taurus [Migita 2006]
- aminopeptidase M; Sus scrofa, Rattus norvegicus, Homo sapiens [Turner 2004, Banegas 2006, Timofeeva 2008, Zhang 2008b]
- aminopeptidase N; Rattus norvegicus, Sus scrofa, Plutella xylostella, Bombyx mori, Brucella melitensis, Aedes aegypti, Homo sapiens, Cavia porcellus, Oryctolagus cuniculus, Ovis aries, Escherichia coli, Pseudomonas fluorescens, Pseudomonas aeruginosa, Lactococcus lactis, Streptococcus thermophilus, Lactobacillus delbrueckii, Latilactobacillus curvatus, Bos taurus, Mus musculus, Gallus gallus, Manduca sexta, Lymantria dispar, Drosophila melanogaster, Tenebrio molitor, Heliothis virescens, Epiphyas postvittana, Helicoverpa punctigera, Streptomyces lividans, Trichoplusia ni, Oncorhynchus mykiss, Sparus aurata, Capra hircus, Anopheles gambiae, Felis catus [Noble 2000, Nakanishi 2002, Contreras-Rodriguez 2003, Pootanakit 2003, Grembecka 2003, Bauvois 2003, Acartuerk 2001, Bernkop-Schnurch 2001, Irazusta 2003, Jankiewicz 2003, Lendeckel 2004, Iturrioz 2004, Riemann 2005, Jardinaud 2004, Saitoh 2006, Lee 2005, Fontijn 2006, Shim 2004, Aozuka 2004, Fukasawa 2006, Xu 2005, Sihn 2006, Stephens 2004, Turner 2004, Adang 2004]
- aminopeptidase N; further papers [Butler 2004, Gabrilovac 2004, Wang 2005b, Chang 2005, Vijgen 2004, Kehlen 2004, Shitomi 2006, Alfalah 2006, Cowburn 2006, Roecken 2005, Agirregoitia 2005, Mabjeesh 2005, Mina-Osorio 2005, Mina-Osorio 2006a, Kunii 2005, Ichimura 2006, Golich 2006, Kasman 2005, Wentworth 2005, Yang 2008, Uehara 2009, Li 2008, Shim 2008, Zhang 2008a, Grzywa 2008]
- aminopeptidase N; further papers [Tu 2008, Shang 2008b, Shang 2009, Li 2009a, Li 2009b, Mawrin 2009, Morikawa 2009, Morikawa 2008a, Morikawa 2008b, Ansorge 2009, Kawai 2009, Stankovic 2008, Zhang 2008b, Valaitis 2008, Gabrilovac 2008, Cai 2008, Takano 2008, Kuehlmann 2009, Li 2009c, Teranishi 2008, Grzywa 2010a, Yang 2009, Liu 2009a, Grzywa 2010b, Inagaki 2010]
- aminopeptidase N; further papers [Hausheer 2011, Saxena 2010, Cui 2010, Li 2010, Padia 2010, Chen 2009, Liu 2009b, Nam 2010, Shibata 2016]
- aminopeptidase N (the enzyme has unusual specificity, cleaving adjacent to the large, nonpolar amino acids Phe and Tyr but also cleaving next to the polar residues Lys and Arg); Escherichia coli [Addlagatta 2008]
- aminopeptidase N (the enzyme is named aminopeptidase N because of its preference for neutral amino acids); Homo sapiens [Mina-Osorio 2008]
- aminopeptidase N type 1; Bombyx mori [Atsumi 2005]
- aminopeptidase N/CD13; Homo sapiens [Bauvois 2003]
- aminopeptidase N3; Helicoverpa armigera [Wang 2005a]
- aminopeptidase-N; Homo sapiens [Bauvois 2006, Lukaszuk 2008]
- ANPEP; Rattus norvegicus, Homo sapiens [Shibata 2016, Weglarz-Tomczak 2016]
- AP-N; Sus scrofa, Homo sapiens [Albrecht 2006, Grzywa 2008, Lukaszuk 2008]
- Ap1; Trypanosoma congolense [Pillay 2013]
- Ap2; Trypanosoma congolense [Pillay 2013]
- APAse D; Bos taurus [Migita 2006]
- APase2; Cucumis sativus [Yamauchi 2001]
- Ape; Brucella melitensis [Contreras-Rodriguez 2003]
- APN; Plutella xylostella, Bombyx mori, Aedes aegypti, Sus scrofa, Homo sapiens, Rattus norvegicus, Bos taurus, Mus musculus, Gallus gallus, Manduca sexta, Drosophila melanogaster, Tenebrio molitor, Helicoverpa punctigera, Trichoplusia ni, Oncorhynchus mykiss, Sparus aurata, Capra hircus, Felis catus, Neisseria meningitidis serogroup B, Acyrthosiphon pisum [Nakanishi 2002, Pootanakit 2003, Grembecka 2003, Bauvois 2003, Irazusta 2003, Lendeckel 2004, Iturrioz 2004, Thielitz 2004, Jardinaud 2004, Saitoh 2006, Lee 2005, Shim 2004, Aozuka 2004, Fukasawa 2006, Xu 2005, Sihn 2006, Stephens 2004, Adang 2004, Gabrilovac 2004, Wang 2005b, Vijgen 2004, Kehlen 2004, Alfalah 2006, Cowburn 2006, Agirregoitia 2005]

References:
[Noble 2000] Noble, F.; Luciani, N.; Da Nacimento, S.; Lai-Kuen, R.; Bischoff, L.; Chen, H.; Fournie-Zaluski, M.C.; Roques, B.P. Binding propeties of a highly potent and selecive iodinated aminopeptidase N inhibitor appropriate for radioautography (2000), FEBS Lett., 467, 81-86.
[Nakanishi 2002] Nakanishi, K.; Yaoi, K.; Nagino, Y.; Hara, H.; Kitami, M.; Atsumi, S.; Miura, N.; Sato, R. Aminopeptidase N isoforms from the midgut of Bombyx mori and Plutella xylostella - their classification and the factors that determine their binding specificity to Bacillus thuringiensis Cry1A toxin (2002), FEBS Lett., 519, 215-220.
[Contreras-Rodriguez 2003] Contreras-Rodriguez, A.; Ramirez-Zavala, B.; Contreras, A.; Schurig, G.G.; Sriranganathan, N.; Lopez-Merino, A. Purification and characterization of an immunogenic aminopeptidase of Brucella melitensis (2003), Infect. Immun., 71, 5238-5244.
[Pootanakit 2003] Pootanakit, K.; Angsuthanasombat, C.; Panyim, S. Identification of two isoforms of aminopeptidase N in Aedes aegypti larval midgut (2003), J. Biochem. Mol. Biol., 36, 508-513.
[Grembecka 2003] Grembecka, J.; Mucha, A.; Cierpicki, T.; Kafarski, P. The most potent organophosphorus inhibitors of leucine aminopeptidase. Structure-based design, chemistry, and activity (2003), J. Med. Chem., 46, 2641-2655.
[Bauvois 2003] Bauvois, B.; Puiffe, M.L.; Bongui, J.B.; Paillat, S.; Monneret, C.; Dauzonne, D. Synthesis and biological evaluation of novel flavone-8-acetic acid derivatives as reversible inhibitors of aminopeptidase N/CD13 (2003), J. Med. Chem., 46, 3900-3913.
[Acartuerk 2001] Acartuerk, F.; Parlatan, Z.I.; Saracoglu, O.F. Comparison of vaginal aminopeptidase enzymatic activities in various animals and in humans (2001), J. Pharm. Pharmacol., 53, 1499-1504.
[Bernkop-Schnurch 2001] Bernkop-Schnurch, A.; Zarti, H.; Walker, G.F. Thiolation of polycarbophil enhances its inhibition of intestinal brush border membrane bound aminopeptidase N (2001), J. Pharm. Sci., 90, 1907-1914.
[Irazusta 2003] Irazusta, J.; Larrinaga, G.; Agirregoitia, N.; Varona, A.; Casis, L. Effects of morphine administration and its withdrawal on rat brain aminopeptidase activities (2003), Regul. Pept., 110, 225-230.
[Jankiewicz 2003] Jankiewicz, U.; Bielawski, W. The properties and functions of bacterial aminopeptidases (2003), Acta Microbiol. Pol., 52, 217-231.
[Taracha 2004] Taracha, E.; Habrat, B.; Lehner, M.; Wislowska, A.; Woronowicz, B.T.; Bogulas, M.; Charewicz, J.; Markuszewski, C.; Plaznik, A. Alanine aminopeptidase activity in urine: a new marker of chronic alcohol abuse? (2004), Alcohol. Clin. Exp. Res., 28, 729-735.
[Lendeckel 2004] Lendeckel, U.; Bukowska, A.; Laettig, J.H.; Brandt, W. Alanyl-aminopeptidases in human T cells. Structures and functions (2004), Aminopeptidases in Biology and Disease (Hooper, N. M. ; Lendechel, U. , eds. ), 2, 201-227.
[Iturrioz 2004] Iturrioz, X.; Reaux-Le Goazigo, A.; Llorens-Cortes, C. Aminopeptidase inhibitors as anti-hypertensive drugs (2004), Aminopeptidases in Biology and Disease (Hooper, N. M. ; Lendechel, U. , eds. ), 2, 229-250.
[Atsumi 2005] Atsumi, S.; Mizuno, E.; Hara, H.; Nakanishi, K.; Kitami, M.; Miura, N.; Tabunoki, H.; Watanabe, A.; Sato, R. Location of the Bombyx mori aminopeptidase N type 1 binding site on Bacillus thuringiensis Cry1Aa toxin (2005), Appl. Environ. Microbiol., 71, 3966-3977.
[Thielitz 2004] Thielitz, A.; Bukowska, A.; Wolke, C.; Vetter, R.; Lendeckel, U.; Wrenger, S.; Hashimoto, Y.; Ansorge, S.; Gollnick, H.; Reinhold, D. Identification of extra- and intracellular alanyl aminopeptidases as new targets to modulate keratinocyte growth and differentiation (2004), Biochem. Biophys. Res. Commun., 321, 795-801.
[Riemann 2005] Riemann, D.; Tcherkes, A.; Hansen, G.H.; Wulfaenger, J.; Blosz, T.; Danielsen, E.M. Functional co-localization of monocytic aminopeptidase N/CD13 with the Fc gamma receptors CD32 and CD64 (2005), Biochem. Biophys. Res. Commun., 331, 1408-1412.
[Jardinaud 2004] Jardinaud, F.; Banisadr, G.; Noble, F.; Melik-Parsadaniantz, S.; Chen, H.; Dugave, C.; Laplace, H.; Rostene, W.; Fournie-Zaluski, M.C.; Roques, B.P.; Popovici, T. Ontogenic and adult whole body distribution of aminopeptidase N in rat investigated by in vitro autoradiography (2004), Biochimie, 86, 105-113.
[Saitoh 2006] Saitoh, Y.; Koizumi, K.; Minami, T.; Sekine, K.; Sakurai, H.; Saiki, I. A derivative of aminopeptidase inhibitor (BE15) has a dual inhibitory effect of invasion and motility on tumor and endothelial cells (2006), Biol. Pharm. Bull., 29, 709-712.
[Lee 2005] Lee, J.; Shim, J.S.; Jung, S.A.; Lee, S.T.; Kwon, H.J. N-hydroxy-2-(naphthalene-2-ylsulfanyl)-acetamide, a novel hydroxamic acid-based inhibitor of aminopeptidase N and its anti-angiogenic activity (2005), Bioorg. Med. Chem. Lett., 15, 181-183.
[Yamauchi 2001] Yamauchi, Y.; Ejiri, Y.; Tanaka, K. Purification of an aminopeptidase preferentially releasing N-terminal alanine from cucumber leaves and its identification as a plant aminopeptidase N (2001), Biosci. Biotechnol. Biochem., 65, 2802-2805.
[Migita 2006] Migita, K.; Nishimura, T. Purification and characterization of a Cl--activated aminopeptidase from bovine skeletal muscle (2006), Biosci. Biotechnol. Biochem., 70, 1110-1117.
[Fontijn 2006] Fontijn, D.; Duyndam, M.C.; van Berkel, M.P.; Yuana, Y.; Shapiro, L.H.; Pinedo, H.M.; Broxterman, H.J.; Boven, E. CD13/Aminopeptidase N overexpression by basic fibroblast growth factor mediates enhanced invasiveness of 1F6 human melanoma cells (2006), Br. J. Cancer, 94, 1627-1636.
[Shim 2004] Shim, J.S.; Lee, H.S.; Shin, J.; Kwon, H.J. Psammaplin A, a marine natural product, inhibits aminopeptidase N and suppresses angiogenesis in vitro (2004), Cancer Lett., 203, 163-169.
[Aozuka 2004] Aozuka, Y.; Koizumi, K.; Saitoh, Y.; Ueda, Y.; Sakurai, H.; Saiki, I. Anti-tumor angiogenesis effect of aminopeptidase inhibitor bestatin against B16-BL6 melanoma cells orthotopically implanted into syngeneic mice (2004), Cancer Lett., 216, 35-42.
[Fukasawa 2006] Fukasawa, K.; Fujii, H.; Saitoh, Y.; Koizumi, K.; Aozuka, Y.; Sekine, K.; Yamada, M.; Saiki, I.; Nishikawa, K. Aminopeptidase N (APN/CD13) is selectively expressed in vascular endothelial cells and plays multiple roles in angiogenesis (2006), Cancer Lett., 243, 135-143.
[Xu 2005] Xu, W.; Li, Q. Progress in the development of aminopeptidase N (APN/CD13) inhibitors (2005), Curr. Med. Chem., 5, 281-301.
[Sihn 2006] Sihn, G.; Savary, K.; Michaud, A.; Fournie-Zaluski, M.C.; Roques, B.P.; Corvol, P.; Gasc, J.M. Aminopeptidase N during the ontogeny of the chick (2006), Differentiation, 74, 119-128.
[Stephens 2004] Stephens, E.; Sugars, J.; Maslen, S.L.; Williams, D.H.; Packman, L.C.; Ellar, D.J. The N-linked oligosaccharides of aminopeptidase N from Manduca sexta: site localization and identification of novel N-glycan structures (2004), Eur. J. Biochem., 271, 4241-4258.
[Wang 2005a] Wang, G.R.; Liang, G.M.; Wu, K.M.; Guo, Y.Y. Gene cloning and sequencing of aminopeptidase N3, a putative receptor for Bacillus thuringiensis insecticidal Cry1Ac toxin in Helicoverpa armigera (Lepidoptera: Noctuidae) (2005), Eur. J. Entomol., 102, 13-19.
[Caprioglio 2004] Caprioglio, D.R. Yeast aminopeptidases Ape2, Aap1' and Yin7 (2004), Handbook of Proteolytic Enzymes (Barrett, J. ; Rawlings, N. D. ; Woessner, J. F. , eds), 1, 316-318.
[Turner 2004] Turner, A.J. Membrane alanyl aminopeptidase (2004), Handbook of Proteolytic Enzymes (Barrett, J. ; Rawlings, N. D. ; Woessner, J. F. , eds. ), 1, 289-294.
[Adang 2004] Adang, M.J. Insect aminopeptidase N (2004), Handbook of Proteolytic Enzymes (Barrett, J. ; Rawlings, N. D. ; Woessner, J. F. , eds. ), 1, 296-299.
[Butler 2004] Butler, M.J. Aminopeptidase N (Streptomyces lividans) (2004), Handbook of Proteolytic Enzymes (Barrett, J. ; Rawlings, N. D. ; Woessner, J. F. , eds. ), 1, 322-323.
[Gabrilovac 2004] Gabrilovac, J.; Cupic, B.; Breljak, D.; Zekusic, M.; Boranic, M. Expression of CD13/aminopeptidase N and CD10/neutral endopeptidase on cultured human keratinocytes (2004), Immunol. Lett., 91, 39-47.
[Wang 2005b] Wang, P.; Zhang, X.; Zhang, J. Molecular characterization of four midgut aminopeptidase N isozymes from the cabbage looper, Trichoplusia ni (2005), Insect Biochem. Mol. Biol., 35, 611-620.
[Chang 2005] Chang, Y.W.; Chen, S.C.; Cheng, E.C.; Ko, Y.P.; Lin, Y.C.; Kao, Y.R.; Tsay, Y.G.; Yang, P.C.; Wu, C.W.; Roffler, S.R. CD13 (aminopeptidase N) can associate with tumor-associated antigen L6 and enhance the motility of human lung cancer cells (2005), Int. J. Cancer, 116, 243-252.
[Vijgen 2004] Vijgen, L.; Keyaerts, E.; Zlateva, K.; Van Ranst, M. Identification of six new polymorphisms in the human coronavirus 229E receptor gene (aminopeptidase N/CD13) (2004), Int. J. Infect. Dis., 8, 217-222.
[Kehlen 2004] Kehlen, A.; Geisler, M.; Olsen, J.; Sablotzki, A.; Langner, J.; Riemann, D. IL-10 and TGF-beta differ in their regulation of aminopeptidase N/CD13 expression in monocytes (2004), Int. J. Mol. Med., 13, 877-882.
[Shitomi 2006] Shitomi, Y.; Hayakawa, T.; Hossain, D.M.; Higuchi, M.; Miyamoto, K.; Nakanishi, K.; Sato, R.; Hori, H. A novel 96-kDa aminopeptidase localized on epithelial cell membranes of Bombyx mori midgut, which binds to Cry1Ac toxin of Bacillus thuringiensis (2006), J. Biochem., 139, 223-233.
[Alfalah 2006] Alfalah, M.; Krahn, M.P.; Wetzel, G.; von Horsten, S.; Wolke, C.; Hooper, N.; Kalinski, T.; Krueger, S.; Naim, H.Y.; Lendeckel, U. A mutation in aminopeptidase N (CD13) isolated from a patient suffering from leukemia leads to an arrest in the endoplasmic reticulum (2006), J. Biol. Chem., 281, 11894-11900.
[Cowburn 2006] Cowburn, A.S.; Sobolewski, A.; Reed, B.J.; Deighton, J.; Murray, J.; Cadwallader, K.A.; Bradley, J.R.; Chilvers, E.R. Aminopeptidase N (CD13) regulates tumor necrosis factor-alpha-induced apoptosis in human neutrophils (2006), J. Biol. Chem., 281, 12458-12467.
[Roecken 2005] Roecken, C.; Licht, J.; Roessner, A.; Carl-McGrath, S. Canalicular immunostaining of aminopeptidase N (CD13) as a diagnostic marker for hepatocellular carcinoma (2005), J. Clin. Pathol., 58, 1069-1075.
[Agirregoitia 2005] Agirregoitia, N.; Laiz-Carrion, R.; Varona, A.; Rio, M.P.; Mancera, J.M.; Irazusta, J. Distribution of peptidase activity in teleost and rat tissues (2005), J. Comp. Physiol. B, 175, 433-444.
[Mabjeesh 2005] Mabjeesh, S.J.; Gal-Garber, O.; Milgram, J.; Feuermann, Y.; Cohen-Zinder, M.; Shamay, A. Aminopeptidase N gene expression and abundance in caprine mammary gland is influenced by circulating plasma peptide (2005), J. Dairy Sci., 88, 2055-2064.
[Mina-Osorio 2005] Mina-Osorio, P.; Ortega, E. Aminopeptidase N (CD13) functionally interacts with FcgammaRs in human monocytes (2005), J. Leukocyte Biol., 77, 1008-1017.
[Mina-Osorio 2006a] Mina-Osorio, P.; Shapiro, L.H.; Ortega, E. CD13 in cell adhesion: aminopeptidase N (CD13) mediates homotypic aggregation of monocytic cells (2006), J. Leukocyte Biol., 79, 719-730.
[Kunii 2005] Kunii, R.; Nemoto, E.; Kanaya, S.; Tsubahara, T.; Shimauchi, H. Expression of CD13/aminopeptidase N on human gingival fibroblasts and up-regulation upon stimulation with interleukin-4 and interleukin-13 (2005), J. Periodontal Res., 40, 138-146.
[Zhao 2005] Zhao, G.M.; Zhou, G.H.; Tian, W.; Xu, X.L.; Wang, Y.L.; Luo, X. Changes of alanyl aminopeptidase activity and free amino acid contents in biceps femoris during processing of Jinhua ham (2005), Meat Sci., 71, 612-619.
[Bauvois 2006] Bauvois, B.; Dauzonne, D. Aminopeptidase-N/CD13 (EC 3.4.11.2) inhibitors: chemistry, biological evaluations, and therapeutic prospects (2006), Med. Res. Rev., 26, 88-130.
[Masler 2004] Masler, E.P. Comparison of alanine aminopeptidase activities in Heterodera glycines and Caenorhabditis elegans (2004), Nematology, 6, 223-229.
[Witek 2004] Witek, B.; Ochwanowska, E.; Kolataj, A.; Krol, T.; Baranowska, D.; Rafay, J. Insulin-induced changes of proteolytic activity of the lysosomal enzymes (2004), Neuroendocrinol. Lett., 25, 83-86.
[Ichimura 2006] Ichimura, E.; Yamada, M.; Nishikawa, K.; Abe, F.; Nakajima, T. Immunohistochemical expression of aminopeptidase N (CD13) in human lung squamous cell carcinomas, with special reference to bestatin adjuvant therapy (2006), Pathol. Int., 56, 296-300.
[Golich 2006] Golich, F.C.; Han, M.; Crowder, M.W. Over-expression, purification, and characterization of aminopeptidase N from Escherichia coli (2006), Protein Expr. Purif., 47, 634-639.
[Kasman 2005] Kasman, L.M. CD13/aminopeptidase N and murine cytomegalovirus infection (2005), Virology, 334, 1-9.
[Wentworth 2005] Wentworth, D.E.; Tresnan, D.B.; Turner, B.C.; Lerman, I.R.; Bullis, B.; Hemmila, E.M.; Levis, R.; Shapiro, L.H.; Holmes, K.V. Cells of human aminopeptidase N (CD13) transgenic mice are infected by human coronavirus-229E in vitro, but not in vivo (2005), Virology, 335, 185-197.
[Reinhold 2007] Reinhold, D.; Biton, A.; Goihl, A.; Pieper, S.; Lendeckel, U.; Faust, J.; Neubert, K.; Bank, U.; Taeger, M.; Ansorge, S.; Brocke, S. Dual inhibition of dipeptidyl peptidase IV and aminopeptidase N suppresses inflammatory immune responses (2007), Ann. N. Y. Acad. Sci., 1110, 402-409.
[Albrecht 2006] Albrecht, S.; Defoin, A.; Salomon, E.; Tarnus, C.; Wetterholm, A.; Haeggstroem, J.Z. Synthesis and structure activity relationships of novel non-peptidic metallo-aminopeptidase inhibitors (2006), Bioorg. Med. Chem., 14, 7241-7257.
[Bank 2007] Bank, U.; Tadje, J.; Taeger, M.; Wolke, C.; Bukowska, A.; Ittenson, A.; Reinhold, D.; Helmuth, M.; Ansorge, S.; Shakespeare, A.; Vieth, M.; Malfertheiner, P.; Naumann, M.; Lendeckel, U. Inhibition of alanyl-aminopeptidase on CD4+CD25+ regulatory T-cells enhances expression of FoxP3 and TGF-beta1 and ameliorates acute colitis in mice (2007), Int. J. Mol. Med., 20, 483-492.
[Banegas 2006] Banegas, I.; Prieto, I.; Vives, F.; Alba, F.; de Gasparo, M.; Segarra, A.B.; Hermoso, F.; Duran, R.; Ramirez, M. Brain aminopeptidases and hypertension (2006), J. Renin Angiotensin Aldosterone Syst., 7, 129-134.
[Kotlo 2007] Kotlo, K.; Shukla, S.; Tawar, U.; Skidgel, R.A.; Danziger, R.S. Aminopeptidase N reduces basolateral Na+ -K+ -ATPase in proximal tubule cells (2007), Am. J. Physiol. Renal Physiol., 293, F1047-F1053.
[Mina-Osorio 2007] Mina-Osorio, P.; Soto-Cruz, I.; Ortega, E. A role for galectin-3 in CD13-mediated homotypic aggregation of monocytes (2007), Biochem. Biophys. Res. Commun., 353, 605-610.
[Terauchi 2007] Terauchi, M.; Kajiyama, H.; Shibata, K.; Ino, K.; Nawa, A.; Mizutani, S.; Kikkawa, F. Inhibition of APN/CD13 leads to suppressed progressive potential in ovarian carcinoma cells (2007), BMC Cancer, 7, 140.
[Tsukamoto 2008] Tsukamoto, H.; Shibata, K.; Kajiyama, H.; Terauchi, M.; Nawa, A.; Kikkawa, F. Aminopeptidase N (APN)/CD13 inhibitor, Ubenimex, enhances radiation sensitivity in human cervical cancer (2008), BMC Cancer, 8, 74.
[Tokuhara 2006] Tokuhara, T.; Hattori, N.; Ishida, H.; Hirai, T.; Higashiyama, M.; Kodama, K.; Miyake, M. Clinical significance of aminopeptidase N in non-small cell lung cancer (2006), Clin. Cancer Res., 12, 3971-3978.
[Kawamura 2007] Kawamura, J.; Shimada, Y.; Kitaichi, H.; Komoto, I.; Hashimoto, Y.; Kaganoi, J.; Miyake, M.; Yamasaki, S.; Kondo, K.; Imamura, M. Clinicopathological significance of aminopeptidase N/CD13 expression in human gastric carcinoma (2007), Hepatogastroenterology, 54, 36-40.
[Soeryapranata 2007] Soeryapranata, E.; Powers, J.R.; Unlu, G. Cloning and characterization of debittering peptidases, PepE, PepO, PepO2, PepO3, and PepN, of Lactobacillus helveticus WSU19 (2007), Int. Dairy J., 17, 1096-1106.
[Yamashita 2007] Yamashita, M.; Kajiyama, H.; Terauchi, M.; Shibata, K.; Ino, K.; Nawa, A.; Mizutani, S.; Kikkawa, F. Involvement of aminopeptidase N in enhanced chemosensitivity to paclitaxel in ovarian carcinoma in vitro and in vivo (2007), Int. J. Cancer, 120, 2243-2250.
[Surowiak 2006] Surowiak, P.; Drag, M.; Materna, V.; Suchocki, S.; Grzywa, R.; Spaczy?ski, M.; Dietel, M.; Oleksyszyn, J.; Zabel, M.; Lage, H. Expression of aminopeptidase N/CD13 in human ovarian cancers (2006), Int. J. Gynecol. Cancer, 16, 1783-1788.
[von Wallbrunn 2008] von Wallbrunn, A.; Waldeck, J.; Hoeltke, C.; Zuehlsdorf, M.; Mesters, R.; Heindel, W.; Schaefers, M.; Bremer, C. In vivo optical imaging of CD13/APN-expression in tumor xenografts (2008), J. Biomed. Opt., 13, 011007.
[Yang 2008] Yang, L.E.; Sandberg, M.B.; Can, A.D.; Pihakaski-Maunsbach, K.; McDonough, A.A. Effects of dietary salt on renal Na+ transporter subcellular distribution, abundance, and phosphorylation status (2008), Am. J. Physiol. Renal Physiol., 295, F1003-F1016.
[Uehara 2009] Uehara, N.; Fujita, M.; Shimizu, T. Colorimetric assay of aminopeptidase N activity based on inhibition of the disassembly of gold nano-composites conjugated with a thermo-responsive copolymer (2009), Anal. Sci., 25, 267-273.
[Li 2008] Li, S.H.; Li, G.; Huang, H.M.; Xiong, F.; Liu, C.M.; Tu, G.G. The synthesis and preliminary activity assay in vitro of peptide-like derivatives as APN inhibitors (2008), Arch. Pharm. Res., 31, 1231-1239.
[Shim 2008] Shim, J.S.; Park, H.M.; Lee, J.; Kwon, H.J. Global and focused transcriptional profiling of small molecule aminopeptidase N inhibitor reveals its mechanism of angiogenesis inhibition (2008), Biochem. Biophys. Res. Commun., 371, 99-103.
[Zhang 2008a] Zhang, R.; Hua, G.; Andacht, T.M.; Adang, M.J. A 106-kDa aminopeptidase is a putative receptor for Bacillus thuringiensis Cry11Ba toxin in the mosquito Anopheles gambiae (2008), Biochemistry, 47, 11263-11272.
[Addlagatta 2008] Addlagatta, A.; Gay, L.; Matthews, B.W. Structural basis for the unusual specificity of Escherichia coli aminopeptidase N (2008), Biochemistry, 47, 5303-5311.
[Grzywa 2008] Grzywa, R.; Oleksyszyn, J. First synthesis of alpha-aminoalkyl-(N-substituted)thiocarbamoyl-phosphinates: inhibitors of aminopeptidase N (APN/CD13) with the new zinc-binding group (2008), Bioorg. Med. Chem. Lett., 18, 3734-3736.
[Wang 2008] Wang, Q.; Chen, M.; Zhu, H.; Zhang, J.; Fang, H.; Wang, B.; Xu, W. Design, synthesis, and QSAR studies of novel lysine derives as amino-peptidase N/CD13 inhibitors (2008), Bioorg. Med. Chem., 16, 5473-5481.
[Tu 2008] Tu, G.; Li, S.; Huang, H.; Li, G.; Xiong, F.; Mai, X.; Zhu, H.; Kuang, B.; Xu, W.F. Novel aminopeptidase N inhibitors derived from 1,3,4-thiadiazole scaffold (2008), Bioorg. Med. Chem., 16, 6663-6668.
[Shang 2008b] Shang, L.; Wang, Q.; Fang, H.; Mu, J.; Wang, X.; Yuan, Y.; Wang, B.; Xu, W. Novel 3-phenylpropane-1,2-diamine derivates as inhibitors of aminopeptidase N (APN) (2008), Bioorg. Med. Chem., 16, 9984-9990.
[Shang 2009] Shang, L.; Fang, H.; Zhu, H.; Wang, X.; Wang, Q.; Mu, J.; Wang, B.; Kishioka, S.; Xu, W. Design, synthesis and SAR studies of tripeptide analogs with the scaffold 3-phenylpropane-1,2-diamine as aminopeptidase N/CD13 inhibitors (2009), Bioorg. Med. Chem., 17, 2775-2784.
[Li 2009a] Li, X.; Wang, J.; Li, J.; Wu, J.; Li, Y.; Zhu, H.; Fan, R.; Xu, W. Novel aminopeptidase N inhibitors derived from antineoplaston AS2-5 (Part I) (2009), Bioorg. Med. Chem., 17, 3053-3060.
[Li 2009b] Li, X.; Wang, Y.; Wu, J.; Li, Y.; Wang, Q.; Xu, W. Novel aminopeptidase N inhibitors derived from antineoplaston AS2-5 (Part II) (2009), Bioorg. Med. Chem., 17, 3061-3071.
[Mawrin 2009] Mawrin, C.; Wolke, C.; Haase, D.; Krueger, S.; Firsching, R.; Keilhoff, G.; Paulus, W.; Gutmann, D.H.; Lal, A.; Lendeckel, U. Reduced activity of CD13/aminopeptidase N (APN) in aggressive meningiomas is associated with increased levels of SPARC (2009), Brain Pathol., 20, 200-210.
[Timofeeva 2008] Timofeeva, N.M.; Egorova, V.V.; Nikitina, A.A.; Dmitrieva, J.V. Delayed effects of the terms of separation of rat pups from lactating females and low-protein diet on enzyme activity in digestive and non-digestive organs (2008), Bull. Exp. Biol. Med., 145, 676-679.
[Morikawa 2009] Morikawa, T.; Xie, H.; Wang, T.; Matsuda, H.; Yoshikawa, M. Acylated flavonol bisdesmosides, sinocrassosides A3-A7 and B3, with aminopeptidase N inhibitory activity from Sinocrassula indica (2009), Chem. Biodivers., 6, 411-420.
[Morikawa 2008a] Morikawa, T.; Xie, H.; Wang, T.; Matsuda, H.; Yoshikawa, M. Bioactive constituents from Chinese natural medicines. XXXII. aminopeptidase N and aldose reductase inhibitors from Sinocrassula indica: structures of sinocrassosides B4, B5, C1, and D1-D3 (2008), Chem. Pharm. Bull., 56, 1438-1444.
[Morikawa 2008b] Morikawa, T.; Funakoshi, K.; Ninomiya, K.; Yasuda, D.; Miyagawa, K.; Matsuda, H.; Yoshikawa, M. Medicinal foodstuffs. XXXIV. Structures of new prenylchalcones and prenylflavanones with TNF-alpha and aminopeptidase N inhibitory activities from Boesenbergia rotunda (2008), Chem. Pharm. Bull., 56, 956-962.
[Holdt 2008] Holdt, B.; Peters, E.; Nagel, H.R.; Steiner, M. An automated assay of urinary alanine aminopeptidase activity (2008), Clin. Chem. Lab. Med., 46, 537-540.
[Ansorge 2009] Ansorge, S.; Bank, U.; Heimburg, A.; Helmuth, M.; Koch, G.; Tadje, J.; Lendeckel, U.; Wolke, C.; Neubert, K.; Faust, J.; Fuchs, P.; Reinhold, D.; Thielitz, A.; Taeger, M. Recent insights into the role of dipeptidyl aminopeptidase IV (DPIV) and aminopeptidase N (APN) families in immune functions (2009), Clin. Chem. Lab. Med., 47, 253-261.
[Kawai 2009] Kawai, M.; Araragi, K.; Shimizu, Y.; Hara, Y. Identification of placental leucine aminopeptidase and triton-slowed aminopeptidase N in serum of pregnant women (2009), Clin. Chim. Acta, 400, 37-41.
[Stankovic 2008] Stankovic, M.; Vlahovic, P.; Avramovic, V.; Todorovic, M. Distribution of dipeptidyl peptidase IV in patients with chronic tonsillitis (2008), Clin. Vaccine Immunol., 15, 794-798.
[Zhang 2008b] Zhang, X.; Xu, W. Aminopeptidase N (APN/CD13) as a target for anti-cancer agent design (2008), Curr. Med. Chem., 15, 2850-2865.
[Valaitis 2008] Valaitis, A.P. Bacillus thuringiensis pore-forming toxins trigger massive shedding of GPI-anchored aminopeptidase N from gypsy moth midgut epithelial cells (2008), Insect Biochem. Mol. Biol., 38, 611-618.
[Gabrilovac 2008] Gabrilovac, J.; Breljak, D.; Cupic, B. Regulation of aminopeptidase N (EC 3.4.11.2; APN; CD13) on the HL-60 cell line by TGF-beta1 (2008), Int. Immunopharmacol., 8, 613-623.
[Cai 2008] Cai, J.; Kehoe, O.; Smith, G.M.; Hykin, P.; Boulton, M.E. The angiopoietin/Tie-2 system regulates pericyte survival and recruitment in diabetic retinopathy (2008), Invest. Ophthalmol. Vis. Sci., 49, 2163-2171.
[Takano 2008] Takano, T.; Katada, Y.; Moritoh, S.; Ogasawara, M.; Satoh, K.; Satoh, R.; Tanabe, M.; Hohdatsu, T. Analysis of the mechanism of antibody-dependent enhancement of feline infectious peritonitis virus infection: aminopeptidase N is not important and a process of acidification of the endosome is necessary (2008), J. Gen. Virol., 89, 1025-1029.
[Lukaszuk 2008] Lukaszuk, A.; Demaegdt, H.; Szemenyei, E.; Toth, G.; Tymecka, D.; Misicka, A.; Karoyan, P.; Vanderheyden, P.; Vauquelin, G.; Tourwe, D. Beta-homo-amino acid scan of angiotensin IV (2008), J. Med. Chem., 51, 2291-2296.
[Kuehlmann 2009] Kuehlmann, U.C.; Chwieralski, C.E.; van den Brule, S.; Roecken, C.; Reinhold, D.; Welte, T.; Buehling, F. Modulation of cytokine production and silica-induced lung fibrosis by inhibitors of aminopeptidase N and of dipeptidyl peptidase-IV-related proteases (2009), Life Sci., 84, 1-11.
[Li 2009c] Li, S.H.; Li, G.; Huang, H.M.; Xiong, F.; Mai, X.; Kuang, B.H.; Liu, C.M.; Tu, G.G. Synthesis of 1,3,4-thiadiazole derivatives as aminopeptidase N inhibitors (2009), Pharmazie, 64, 67-70.
[Teranishi 2008] Teranishi, J.; Ishiguro, H.; Hoshino, K.; Noguchi, K.; Kubota, Y.; Uemura, H. Evaluation of role of angiotensin III and aminopeptidases in prostate cancer cells (2008), Prostate, 68, 1666-1673.
[Mina-Osorio 2008] Mina-Osorio, P. The moonlighting enzyme CD13: old and new functions to target (2008), Trends Mol. Med., 14, 361-371.
[Grzywa 2010a] Grzywa, R.; Oleksyszyn, J.; Salvesen, G.S.; Drag, M. Identification of very potent inhibitor of human aminopeptidase N (CD13) (2010), Bioorg. Med. Chem. Lett., 20, 2497-2499.
[Yang 2009] Yang, K.; Wang, Q.; Su, L.; Fang, H.; Wang, X.; Gong, J.; Wang, B.; Xu, W. Design and synthesis of novel chloramphenicol amine derivatives as potent aminopeptidase N (APN/CD13) inhibitors (2009), Bioorg. Med. Chem., 17, 3810-3817.
[Liu 2009a] Liu, Y.; Shang, L.; Fang, H.; Zhu, H.; Mu, J.; Wang, Q.; Wang, X.; Yuan, Y.; Xu, W. Design, synthesis, and preliminary studies of the activity of novel derivatives of N-cinnamoyl-L-aspartic acid as inhibitors of aminopeptidase N/CD13 (2009), Bioorg. Med. Chem., 17, 7398-7404.
[Grzywa 2010b] Grzywa, R.; Sokol, A.M.; Sienczyk, M.; Radziszewicz, M.; Kosciolek, B.; Carty, M.P.; Oleksyszyn, J. New aromatic monoesters of alpha-aminoaralkylphosphonic acids as inhibitors of aminopeptidase N/CD13 (2010), Bioorg. Med. Chem., 18, 2930-2936.
[Inagaki 2010] Inagaki, Y.; Tang, W.; Zhang, L.; Du, G.; Xu, W.; Kokudo, N. Novel aminopeptidase N (APN/CD13) inhibitor 24F can suppress invasion of hepatocellular carcinoma cells as well as angiogenesis (2010), Biosci. Trends, 4, 56-60.
[Hausheer 2011] Hausheer, F.H.; Parker, A.R.; Petluru, P.N.; Jair, K.W.; Chen, S.; Huang, Q.; Chen, X.; Ayala, P.Y.; Shanmugarajah, D.; Kochat, H. Mechanistic study of BNP7787-mediated cisplatin nephroprotection: modulation of human aminopeptidase N (2011), Cancer Chemother. Pharmacol., 67, 381-391.
[Saxena 2010] Saxena, A.; Rai, A.; Raina, V.; Seth, T.; Mitra, D.K. Expression of CD13/aminopeptidase N in precursor B-cell leukemia: role in growth regulation of B cells (2010), Cancer Immunol. Immunother., 59, 125-135.
[Cui 2010] Cui, S.X.; Qu, X.J.; Gao, Z.H.; Zhang, Y.S.; Zhang, X.F.; Zhao, C.R.; Xu, W.F.; Li, Q.B.; Han, J.X. Targeting aminopeptidase N (APN/CD13) with cyclic-imide peptidomimetics derivative CIP-13F inhibits the growth of human ovarian carcinoma cells (2010), Cancer Lett., 292, 153-162.
[Li 2010] Li, Q.; Fang, H.; Wang, X.; Xu, W. Novel cyclic-imide peptidomimetics as aminopeptidase N inhibitors. Structure-based design, chemistry and activity evaluation. II (2010), Eur. J. Med. Chem., 45, 1618-1626.
[Padia 2010] Padia, S.H.; Howell, N.L.; Kemp, B.A.; Fournie-Zaluski, M.C.; Roques, B.P.; Carey, R.M. Intrarenal aminopeptidase N inhibition restores defective angiotensin II type 2-mediated natriuresis in spontaneously hypertensive rats (2010), Hypertension, 55, 474-480.
[Chen 2009] Chen, J.; Aimanova, K.G.; Pan, S.; Gill, S.S. Identification and characterization of Aedes aegypti aminopeptidase N as a putative receptor of Bacillus thuringiensis Cry11A toxin (2009), Insect Biochem. Mol. Biol., 39, 688-696.
[Liu 2009b] Liu, B.; Li, G.; Sui, X.; Yin, J.; Wang, H.; Ren, X. Expression and functional analysis of porcine aminopeptidase N produced in prokaryotic expression system (2009), J. Biotechnol., 141, 91-96.
[Nam 2010] Nam, E.; Lee, C. Contribution of the porcine aminopeptidase N (CD13) receptor density to porcine epidemic diarrhea virus infection (2010), Vet. Microbiol., 144, 41-50.
[Pillay 2013] Pillay, D.; Boulange, A.F.; Coustou, V.; Baltz, T.; Coetzer, T.H. Recombinant expression and biochemical characterisation of two alanyl aminopeptidases of Trypanosoma congolense (2013), Exp. Parasitol., 135, 675-684.
[Shibata 2016] Shibata, M.; Koike, M.; Kusumi, S.; Sato, N.; Uchiyama, Y. A specific tripeptidyl substrate for tripeptidyl peptidase activity is effectively hydrolyzed by alanyl aminopeptidase/aminopeptidase N/CD13 in the rat kidney (2016), Arch. Histol. Cytol., 76, 1-8 .
[Bizon 2017] Bizon, A.; Milnerowicz, H. The effect of passive and active exposure to tobacco smoke on lipid profile parameters and the activity of certain membrane enzymes in the blood of women in the first trimester of pregnancy (2017), Environ. Toxicol. Pharmacol., 53, 74-80 .
[Weglarz-Tomczak 2016] Weglarz-Tomczak, E.; Berlicki, L.; Pawelczak, M.; Nocek, B.; Joachimiak, A.; Mucha, A. A structural insight into the P1S1 binding mode of diaminoethylphosphonic and phosphinic acids, selective inhibitors of alanine aminopeptidases (2016), Eur. J. Med. Chem., 117, 187-196 .
[Quesada 2017] Quesada, A.; Segarra, A.B.; Montoro-Molina, S.; de Gracia, M.D.; Osuna, A.; O'Valle, F.; Gomez-Guzman, M.; Vargas, F.; Wangensteen, R. Glutamyl aminopeptidase in microvesicular and exosomal fractions of urine is related with renal dysfunction in cisplatin-treated rats (2017), PLoS ONE, 12, e0175462 .